SARS-CoV-2 envelope lipid composition and human cell binding
Organism: Homo sapiens. WikiPathways WP5255.
Classified as: disease pathway; COVID-19

This pathway captures the finding of Saud et al. that it is the virion membrane that is an active participant in the cellular uptake of the SARS-CoV-2 virion. Results show the lipid composition of the virion membrane to be different from that of the host cell.

How the pathway is wired (the order is not curated; it follows the arrows of the diagram):
1. phosphatidyl-L-serine binds AXL (PMID 34797899)
2. aminophospholipid stimulates [Blood clothing] (PMID 35436499)

Also drawn, without a connecting line: phosphatidyl- ethanolamine; Phospholipids; cholesterol; sphingolipids

Members (1): AXL

Compounds: cholesterol, phosphatidyl-L-serine, aminophospholipid, Phospholipids, sphingolipids, phosphatidyl- ethanolamine

Linked pathways: Blood clothing
Diagram labels: human cell; Outer leaflet; Virion Envelope Membrane; Inner leaflet; Abundance:; mostly; some
References:
- Saud Z et al. (2022) The SARS-CoV2 envelope differs from host cells, exposes procoagulant lipids, and is disrupted in vivo by oral rinses. J Lipid Res. PMID 35436499
- Bohan D et al. (2021) Phosphatidylserine receptors enhance SARS-CoV-2 infection. PLoS Pathog. PMID 34797899